Type: protein
Organism: Homo sapiens

Targets:
- [this protein] up-regulates the activity of CD2AP by binding. PMID 29175910
- [this protein] up-regulates the quantity of CSNK1A1 by binding. PMID 29789297
- [this protein] up-regulates the quantity of CSNK1A1L by binding. PMID 29789297

Regulator: FAM83G
Identifier: A6ND36
Protein name: Scaffolding CK1 anchoring protein G